fbxl14a (ZFIN:ZDB-GENE-030131-5920)
GO-CAM causal activity model. Organism: Danio rerio.

Annotated activities:
- fbxl14a acts causally upstream of or within protein ubiquitination [PMID 11976951]
- fbxl14a has ubiquitin-protein transferase activity [PMID 11976951]
Other statements:
- fbxl14a (part of SCF ubiquitin ligase complex) [PMID 11976951]